Mitochondrial ATP production, decreased
Key event 40, AOP-Wiki

Level of organisation: Cellular
Cell type: eukaryotic cell
Component: process ATP biosynthetic process (GO:0006754), object ATP (CHEBI:15422), action decreased
Upstream events: Mitochondrial electron transport chain, disrupted; Oxidative phosphorylation, decreased; Increase, Mitochondrial dysfunction; Decrease, Mitochondrial membrane potential; Tricarboxylic acid (TCA) cycle, disrupted
Downstream events: Decrease, Leaf cell mitosis; Increase, Cytotoxicity (renal tubular cell); Decrease, Reproduction; Decrease, Cardiac contractility; Disruption, Glucolipid metabolism; Disruption, neurotransmitter release; Cuproptosis, increased

Part of:
- Calcium-mediated neuronal ROS production and energy imbalance (AOP 26, as key event)
- Reduction in photophosphorylation leading to growth inhibition in aquatic plants (AOP 245, as key event)
- Renal protein alkylation leading to kidney toxicity (AOP 258, as key event)
- Deposition of ionising energy leading to population decline via mitochondrial dysfunction (AOP 387, as key event)
- Mitochondrial complexes inhibition leading to heart failure via decreased ATP production (AOP 480, as key event)
- DBDPE-induced inhibition of mitochondrial complex Ⅰ leading to population decline via neurotoxicity and metabotoxicity. (AOP 564, as key event)
- Increase of intracellular copper leading to cuproptosis via interference with energy metabolism (AOP 590, as key event)